Reaction: D-galactose + D-glucose = allolactose + H2O
Mass and charge balanced.
Compounds:
- D-galactose (MNXM1108176; chebi:4139), C6H12O6, charge 0, SMILES OC[C@H]1OC(O)[C@H](O)[C@@H](O)[C@H]1O
- D-glucose (MNXM1364061; chebi:4167), C6H12O6, charge 0, SMILES OC[C@H]1OC(O)[C@H](O)[C@@H](O)[C@@H]1O
- allolactose (MNXM1108189; chebi:36229), C12H22O11, charge 0, SMILES OC[C@H]1O[C@@H](OC[C@H]2OC(O)[C@H](O)[C@@H](O)[C@@H]2O)[C@H](O)[C@@H](O)[C@H]1O
- H2O (WATER; mnx:WATER), H2O, charge 0, SMILES [H]O[H]

The same reaction in each source database:
- SABIO-RK: H2O + Allolactose = D-Glucose + D-Galactose

Names: beta-galactosidase
EC numbers: 3.2.1.23 (beta-galactosidase)
Source identifiers: SABIO-RK 11710
MetaNetX MNXR130724
